Type: chemical
Organism: Homo sapiens

Targets:
[this chemical] down-regulates the activity of PRKACB by chemical inhibition. PMID 22037378

Regulator: Ruboxistaurin
Identifier: CID:153999